One subsystem of Recon3D, a genome-scale metabolic model of Homo sapiens: 3 reactions and 9 genes.

reaction | equation | compartment | EC | gene rule | PMID
3-Hydroxybutanoate:NAD+ oxidoreductase, mitochondria | (R)-3-Hydroxybutanoate + NAD+ <-> Acetoacetate + H+ + NADH | mitochondria | 1.1.1.30 | BDH1 or BDH1 or BDH1 | -
Acyl-CoA dehydrogenase (butanoyl-CoA), mitochondrial | Butanoyl-CoA + FAD -> Crotonoyl-CoA + FADH2 | mitochondria | 1.3.99.3, 1.3.8.1, 1.3.99.-, 1.3.3.6, 1.3.8.7 | ACAD10 or ACADSB or ACADS or ACADM or ACAD11 or ACAD8 or ACAD9 | -
3-hydroxybutyryl-CoA dehydratase, mitochondrial | Crotonoyl-CoA + H2O <-> (R)-3-Hydroxybutyryl-CoA | mitochondria | 4.2.1.55 | ECHDC2 | -

Genes: BDH1, ECHDC2, ACAD10, ACADSB, ACADS, ACADM, ACAD11, ACAD8, ACAD9

Subsystem: Butanoate metabolism